# CLTRN
Type: protein
Organism: Homo sapiens
Identifier: Q9HBJ8
Protein name: Collectrin

Targets:
- CLTRN is a component of B(0)AT1-Collectrin heteromeric amino acid transporter complex (complex). PMID 26240152
- CLTRN is a component of B(0)AT3-Collectrin heteromeric amino acid transporter complex (complex). PMID 26240152